GEMIN7 (Homo sapiens): relations recorded in Comparative Toxicogenomics Database
Gene-to-gene relations here were derived automatically, often by joining two papers through a shared chemical. They need not mean that one gene acts on the other.

GEMIN7 is affected by (+)-catechin [PMID 24763279]; CGP 52608 [PMID 28238834]; FR900359 [PMID 37730182]; Lactic Acid [PMID 30851411]; Resveratrol [PMID 23557933]; benzo[a]pyrene [PMID 27901495]; copper(II) sulfate [PMID 19549813]; ethyl methanesulfonate [PMID 23649840]; gallic acid [PMID 34408198]; ivermectin [PMID 32959892]; leflunomide [PMID 28988120]; methyl methanesulfonate [PMID 23649840]; sodium arsenite [PMID 30528433]; valproic acid [PMID 23179753].
GEMIN7 is in a complex with RORA.